Pathway figure: Regulatory Roles of Phospholipase A2 Enzymes and Bioactive Lipids in Mast Cell Biology
Paper: Regulatory Roles of Phospholipase A2 Enzymes and Bioactive Lipids in Mast Cell Biology. Yoshitaka Taketomi, et al. Front Immunol. 2022;13:923265. PMC9271868, F2
Automatic matches of the figure's words to Homo sapiens gene names (unchecked): LTC4S, ORAI1, LTA, PLAA, TNF, STIM1, MT-CO1, LPCAT2

Caption: The cPLA2α-eicosanoid axis. (A) The role of cPLA2α in generation of PGD2 and LTs in IgE/antigen (Ag)-activated mast cells. Following FcεRI-dependent signaling that is linked to STIM1/ORAI1-driven Ca2+ influx, cPLA2α translocates from the cytosol to the perinuclear, Golgi and ER membranes, where several downstream eicosanoid-biosynthetic enzymes are also located. The activity of cPLA2α is augmented by phosphorylation at Ser505 by MAPKs, Ser727 by MAPK-activated protein kinases (MAPKAPKs), and possibly other kinases. The AA released from AA-containing phospholipids (PL-AA) by cPLA2α is then metabolized into PGD2via the COX pathway involving COX-1 (or COX-2 if it is induced) and H-PGDS and into LTB4 and LTC4via the 5-LOX pathway involving 5-LOX (which also translocates from the cytosol to the perinuclear membrane in response to Ca2+), FLAP (a cofactor that presents AA to 5-LOX), LTA4H and LTC4S. Alternatively, cPLA2α-generated alkyl-LPC is acetylated by LPCAT2 to PAF. These reactions occur independently of degranulation and cytokine induction.
